Regulated entity: Membrane attack complex
Type: complex
Organism: Homo sapiens
Identifier: SIGNOR-C313
Members: C5, C9, C8A, C8B, C8G, C7, C6

Curated causal relations that act on it:
1. Opsonization (phenotype) up-regulates Membrane attack complex (complex) (indirect).
  Evidence (PMID 30552328; in vitro): CryoEM reveals how the complement membrane attack complex ruptures lipid bilayers
2. C5 (Complement C5) is a component of Membrane attack complex (complex); regulator modified by cleavage:Arg751.
  Evidence (PMID 30552328; in vitro; complement C5b fragment: PRO_0000005989): The human MAC pore was formed on liposomes from individual complement proteins.  The maps were further subdivided into three components: an asymmetric region (C5b, C6, C7, and C8), a hinge region (C7, C8, and two C9 molecules), and a C9 oligomer
3. C6 (Complement component C6) is a component of Membrane attack complex (complex).
  Evidence (PMID 30552328; in vitro): The human MAC pore was formed on liposomes from individual complement proteins.  The maps were further subdivided into three components: an asymmetric region (C5b, C6, C7, and C8), a hinge region (C7, C8, and two C9 molecules), and a C9 oligomer
4. C7 (Complement component C7) is a component of Membrane attack complex (complex).
  Evidence (PMID 30552328; in vitro): The human MAC pore was formed on liposomes from individual complement proteins.  The maps were further subdivided into three components: an asymmetric region (C5b, C6, C7, and C8), a hinge region (C7, C8, and two C9 molecules), and a C9 oligomer
5. C8A (Complement component C8 alpha chain) is a component of Membrane attack complex (complex).
  Evidence (PMID 30552328; in vitro): The human MAC pore was formed on liposomes from individual complement proteins.  The maps were further subdivided into three components: an asymmetric region (C5b, C6, C7, and C8), a hinge region (C7, C8, and two C9 molecules), and a C9 oligomer
6. C8B (Complement component C8 beta chain) is a component of Membrane attack complex (complex).
  Evidence (PMID 30552328; in vitro): The human MAC pore was formed on liposomes from individual complement proteins.  The maps were further subdivided into three components: an asymmetric region (C5b, C6, C7, and C8), a hinge region (C7, C8, and two C9 molecules), and a C9 oligomer
7. C8G (Complement component C8 gamma chain) is a component of Membrane attack complex (complex).
  Evidence (PMID 30552328; in vitro): The human MAC pore was formed on liposomes from individual complement proteins.  The maps were further subdivided into three components: an asymmetric region (C5b, C6, C7, and C8), a hinge region (C7, C8, and two C9 molecules), and a C9 oligomer
8. C9 (Complement component C9) is a component of Membrane attack complex (complex).
  Evidence (PMID 30552328; in vitro): The human MAC pore was formed on liposomes from individual complement proteins.  The maps were further subdivided into three components: an asymmetric region (C5b, C6, C7, and C8), a hinge region (C7, C8, and two C9 molecules), and a C9 oligomer